Biosynthesis pathway of coumarins starting with glucose
Biological synthesis of coumarins in Escherichia coli. So-Mi Yang, et al. Microb Cell Fact. 2015;14:65. PMC4419511, Figure 1

Biosynthesis pathway of coumarins starting with glucose. ppsA, phosphoenolpyruvate synthetase; tktA, transketolase; tyrR, phenylalanine DNA-binding transcription repressor; aroG, deoxyphosphoheptonate aldolase; tyrA, prephenate dehydrogenase; pheA, prephenate dehydratase; tyrB, phenylalanine aminotransferase; TAL, tyrosine amino lyase; 4CL, 4-coumaroyl-CoA ligase; C3H, coumarate 3-hydroxylase; COMT, caffeic acid O-methyltransferase; F6′H, feruloyl CoA 6′-hydroxylase. Tyrosine inhibits tyrR, and tyrA.
